Relations of Homo sapiens PON1 in Comparative Toxicogenomics Database, through Pathway Commons
This database curates links between chemicals and genes. Its gene-to-gene pairs are inferred by rule, often only because both genes are linked to the same chemical, so the cited papers may not show a direct effect.

PON1 catalyses a step that follows the step catalysed by ABCA1 [PMID 16229851, 16331452, 20372816]; ABCG1 [PMID 16229851, 16331452, 20372816]; APOA1 [PMID 12531903, 16229851, 16331452, 20056921]; CYP27A1 [PMID 12117727, 12531903, 16229851, 16331452]; CYP2D6 [PMID 20353174, 23850985]; NPC1 [PMID 16174794, 16229851, 16331452].
PON1 catalyses a step that precedes the step catalysed by ABCA1 [PMID 12615663, 20372816]; ABCG1 [PMID 12615663, 20372816]; AGT [PMID 14996478, 16003179]; APOA1 [PMID 12531903, 12615663, 20056921]; CES1 [PMID 8049197, 11015575, 12773168, 16229851, 16331452]; CYP11A1 [PMID 10888668, 11226075, 16054388, 16199348, 16229851, 16331452 and 1 more]; CYP27A1 [PMID 8078928, 8443234, 8496670, 9215552, 9660774, 11408283 and 11 more]; CYP2E1 [PMID 16175651, 31870919, 32198085]; CYP3A4 [PMID 9414488, 15801541, 16229851, 16331452, 18720283, 21852972]; CYP46A1 [PMID 14640697, 16229851, 16331452, 19286353]; CYP7A1 [PMID 1175606, 7925343, 11013305, 12700418, 15696852, 16229851 and 1 more]; FGFR4 [PMID 15750181, 16229851, 16331452]; GSTA1 [PMID 8886613, 9084911, 15946636, 20079818]; GSTA2 [PMID 9084911, 9877184, 15946636, 20079818]; GSTA4 [PMID 14727915, 20079818]; GSTM1 [PMID 6095330, 7826396, 8886613, 9084911, 9545290, 10973735 and 1 more]; GSTM2 [PMID 8924604, 10858281, 20079818]; GSTM3 [PMID 9545290, 20079818]; GSTP1 [PMID 7826396, 8886613, 9877184, 20079818]; GSTT1 [PMID 14727918, 20079818]; GSTZ1 [PMID 1846734, 20079818]; LCAT [PMID 4847537, 16229851, 16331452]; LPL [PMID 14996478, 15910848]; MPO [PMID 20079818]; NPC1 [PMID 12615663, 16174794].
PON1 catalyses a step that precedes the step catalysed by PPARD [PMID 14996478, 29289645]; SCARB1 [PMID 9699900, 16030523, 16238680, 17533223, 21291703, 23628180]; TMEM97 [PMID 16229851, 16331452, 18070364].
PON1 changes the state of ABCC1 [PMID 15579473, 20079818]; AGT [PMID 20079818, 26111765]; AKR1B1 [PMID 11306073, 20079818]; ALB [PMID 8831264, 16175651, 20079818, 23791970]; ALDH3B1 [PMID 20079818, 20699116]; APOA1 [PMID 9699900, 16030523, 16238680, 23628180]; AS3MT [PMID 20079818, 22955273, 25349987]; ATF4 [PMID 20079818, 24515801]; BID [PMID 9699900, 16030523, 16219905, 16238680, 20079818, 20972769 and 1 more]; CASP1 [PMID 18403674, 18604214, 23747713]; CASP3 [PMID 12140745, 12615663, 16229851, 16331452, 18594523, 20079818 and 3 more]; CASP7 [PMID 20079818, 24515801]; CASP8 [PMID 20079818, 24515801]; CCL2 [PMID 10919993, 19158351, 20079818, 23747713]; CCL5 [PMID 10919993, 20079818]; CHRM1 [PMID 9224827, 9495826, 10069518, 10101037, 10860942, 21329748 and 4 more]; CHRM2 [PMID 9224827, 10069518, 10101037, 21329748, 21807078, 22414384 and 1 more]; CHRM3 [PMID 9224827, 9495826, 10069518, 10101037, 12435818, 21329748 and 3 more]; CHRM4 [PMID 9224827, 9495826, 10069518, 10101037, 16709648, 21329748 and 3 more]; CHRNA1 [PMID 16931985, 21329748, 21807078, 22414384, 22461452, 31981688]; CHRNA10 [PMID 18602458, 21329748, 21807078, 22414384, 31981688]; CHRNA2 [PMID 9454827, 21329748, 21807078, 22414384, 31981688]; CHRNA3 [PMID 7891159, 9454827, 15885267, 16931985, 21329748, 21807078 and 3 more]; CHRNA4 [PMID 9454827, 11517245, 12604691, 14645658, 15733544, 15885267 and 11 more]; CHRNA7 [PMID 12626641, 21329748, 21807078, 22414384, 31981688].
PON1 changes the state of CHRNA9 [PMID 18602458, 21329748, 21807078, 22414384, 31981688]; CHRNB1 [PMID 16931985, 21329748, 21807078, 22414384, 22461452, 31981688]; CHRNB2 [PMID 7891159, 11517245, 12604691, 14645658, 15733544, 15885267 and 11 more]; CHRNB4 [PMID 7891159, 9454827, 16931985, 21329748, 21807078, 22414384 and 2 more]; CHRND [PMID 16931985, 21329748, 21807078, 22414384, 22461452, 31981688]; CHRNE [PMID 16931985, 21329748, 21807078, 22414384, 22461452, 31981688]; CHRNG [PMID 21329748, 21807078, 22414384, 22461452, 31981688]; CLEC4E [PMID 12615663, 16229851, 16331452, 26296894]; CSF2 [PMID 9606035, 21329748, 21807078, 22414384, 31981688]; CXCL8 [PMID 10919993, 20079818, 20457211]; CYP2E1 [PMID 16175651, 24924949]; CYP3A4 [PMID 18206979, 20079818]; GAPDH [PMID 20079818, 21827172]; GCG [PMID 25463530]; GHRL [PMID 14996478, 15998659]; GSTA1 [PMID 12147362, 20079818]; GSTA3 [PMID 15454730, 15595823, 20079818]; GSTM1 [PMID 20079818, 22085405]; GSTZ1 [PMID 9396740, 11327815, 12852784, 15173170, 20079818]; HRAS [PMID 9345283, 20079818]; IFNG [PMID 17079650, 18214930, 20079818]; IL10 [PMID 18214930, 20079818]; IL13 [PMID 17079650, 18214930, 20079818]; IL1B [PMID 18403674, 18604214, 20079818, 21051542, 23747713, 36850003]; IL1RN [PMID 23747713, 36850003].
PON1 changes the state of IL4 [PMID 18214930, 20079818]; IL6 [PMID 17079650, 20079818, 23747713, 36850003]; LDLR [PMID 6322751, 10395027, 10952224]; LEP [PMID 25463530]; MMP2 [PMID 15147517, 20079818]; MMP9 [PMID 15147517, 17015178, 20079818]; NFKB1 [PMID 17640567, 20079818]; NOX1 [PMID 10952224, 20832062]; NR1I3 [PMID 12615663, 16051528, 16229851, 16331452]; PARP1 [PMID 14660655, 16112521, 20079818, 23747713, 24036456, 24515801 and 2 more]; PPARA [PMID 11779144, 12615663, 16229851, 16331452]; PPY [PMID 14996478, 15998659]; PTK2 [PMID 12140745, 12615663, 14660655, 16229851, 16331452, 17640567 and 4 more]; PYCARD [PMID 23747713, 29960001]; PYY [PMID 14996478, 15998659]; RELA [PMID 17640567, 20079818]; RXRA [PMID 11779144, 12615663, 16229851, 16331452]; SERPINE1 [PMID 25463530]; SIRT1 [PMID 20079818]; SOD1 [PMID 20079818, 31162603]; SREBF1 [PMID 12615663, 16229851, 16331452, 27324795]; SREBF2 [PMID 12615663, 16229851, 16331452, 27324795]; TGFB1 [PMID 23747713, 27542954]; TNF [PMID 17079650, 20079818]; TP53 [PMID 12807757, 20079818, 30658077].
PON1 changes the state of VDR [PMID 12615663, 16051528, 16229851, 16331452].
PON1 controls consumption of 3,4-dihydrocoumarin [PMID 25027835]; 4-nitrophenyl acetate [PMID 21382471]; Soman [PMID 15707963, 16331452, 20176006, 23159884]; VX nerve agent [PMID 20176005, 23159884]; chelidonine [PMID 20079818]; chlorpyrifos [PMID 16002382, 16331452]; clopidogrel [PMID 21170047]; coumarins [PMID 20353174]; diazinon [PMID 16002382, 16027737, 16331452]; diazoxon [PMID 10898114, 12563177, 15924216, 19071155, 19371602, 19446239]; diisopropyl fluorophosphate [PMID 20176006, 21382471]; docosahexaenoic acid [PMID 15772423]; ethanol [PMID 20079818]; insecticide [PMID 16002382, 16027737, 16331452, 16353344]; lactone [PMID 12963475]; organophosphorus compound [PMID 15982977, 17078098, 22209767, 23201180, 25304213]; paraoxon [PMID 9313934, 9746266, 11304470, 14668577, 15375178, 15924216 and 17 more]; parathion [PMID 12625227, 16331452]; phenyl acetate [PMID 20839225, 22414384, 25027835]; phenylacetic acid [PMID 9746266, 11304470, 14668577, 15375178, 15924216, 16052486 and 3 more]; sarin [PMID 16331452, 20176006, 23159884].
PON1 controls expression of ACTG1 [PMID 21673326]; ALDH18A1 [PMID 21673326]; ANK3 [PMID 21673326]; APOC1 [PMID 21673326]; ATP2B2 [PMID 21673326]; ATP5MF [PMID 21673326]; ATP5MG [PMID 21673326]; ATP5PD [PMID 21673326]; BPNT1 [PMID 21673326]; CACNA1F [PMID 21673326]; CHERP [PMID 21673326]; CNTFR [PMID 21673326]; COX15 [PMID 21673326]; COX6C [PMID 21673326]; COX7A2 [PMID 21673326]; COX7A2L [PMID 21673326]; CPT1C [PMID 21673326]; CYB5A [PMID 21673326]; DCTN1 [PMID 21673326]; DHODH [PMID 21673326]; DLG4 [PMID 21673326]; DPYSL2 [PMID 21673326]; ELAVL3 [PMID 21673326]; EPHB1 [PMID 21673326]; ERC2 [PMID 21673326].
PON1 controls expression of FIS1 [PMID 21673326]; HK1 [PMID 21673326]; HK2 [PMID 21673326]; INA [PMID 21673326]; LETM1 [PMID 21673326]; MGST1 [PMID 21673326]; MYLIP [PMID 21673326]; NCAM1 [PMID 21673326]; NDUFA1 [PMID 21673326]; NDUFA12 [PMID 21673326]; NDUFA13 [PMID 21673326]; NDUFA2 [PMID 21673326]; NDUFA4 [PMID 21673326]; NDUFA5 [PMID 21673326]; NDUFA6 [PMID 21673326]; NDUFB11 [PMID 21673326]; NDUFB3 [PMID 21673326]; NDUFB4 [PMID 21673326]; NDUFB5 [PMID 21673326]; NDUFB6 [PMID 21673326]; NDUFB8 [PMID 21673326]; NDUFS6 [PMID 21673326]; NDUFV2 [PMID 21673326]; NF1 [PMID 21673326]; NLGN1 [PMID 21673326].
PON1 controls expression of NLGN2 [PMID 21673326]; NLGN3 [PMID 21673326]; NOG [PMID 21673326]; NOS1AP [PMID 21673326]; NRXN2 [PMID 21673326]; NSF [PMID 21673326]; OXA1L [PMID 21673326]; PAM16 [PMID 21673326]; PMPCA [PMID 21673326]; PON2 [PMID 21673326]; PPFIA3 [PMID 21673326]; RIMS4 [PMID 21673326]; SDCBP2 [PMID 21673326]; SEMA4B [PMID 21673326]; SEMA4F [PMID 21673326]; SEMA5B [PMID 21673326]; SLC25A14 [PMID 21673326]; SLC25A16 [PMID 21673326]; SLC25A37 [PMID 21673326]; SLC25A44 [PMID 21673326]; SLC7A5 [PMID 21673326]; SLIT3 [PMID 21673326]; SNAPIN [PMID 21673326]; SPTB [PMID 21673326]; STAT3 [PMID 21673326].
PON1 controls expression of SUCLG1 [PMID 21673326]; SYN1 [PMID 21673326]; SYN2 [PMID 21673326]; SYN3 [PMID 21673326]; SYT1 [PMID 21673326]; TIMM10 [PMID 21673326]; TIMM17A [PMID 21673326]; TIMM8B [PMID 21673326]; TNR [PMID 21673326]; TOMM22 [PMID 21673326]; UNC13A [PMID 21673326]; UQCRC2 [PMID 21673326]; VPS13A [PMID 21673326].
PON1 controls production of 4-nitrophenol [PMID 16175651]; 7,9-dihydro-1H-purine-2,6,8(3H)-trione [PMID 23747713]; acetylcholine [PMID 21329748, 21807078, 22414384, 31981688]; cholesterol [PMID 12615663]; glutathione [PMID 20079818]; malonaldehyde [PMID 20079818]; triglyceride [PMID 14996478].
PON1 has its expression controlled by AHR [PMID 15458977]; FGF19; NOG [PMID 27188386]; PPARA [PMID 19710929].
PON1 has its state changed by ABCB1 [PMID 15112361, 15169886, 20728021]; ABCG2 [PMID 23896426, 37660740]; ATOX1 [PMID 23896426, 32278528]; ATP7A [PMID 11350187, 14985339, 15467011, 15923132, 21336677, 23345593 and 5 more]; ATP7B [PMID 16549536, 23896426, 24368744, 24522273, 32278528]; CA1 [PMID 23720494, 23896426]; CLDN3 [PMID 23053666, 23896426]; CLDN4 [PMID 23053666, 23896426]; EGF [PMID 1502195, 23896426]; ESR1 [PMID 23896426, 31689473]; GCLC [PMID 23896426]; HSPA1B [PMID 16513158, 23896426]; IFNA1 [PMID 16005709, 23896426]; IFNA13 [PMID 16005709, 23896426]; IFNG [PMID 19306086, 23896426]; IL1A [PMID 1502195, 9278552, 23896426]; IL1B [PMID 1502195, 23896426]; IL6 [PMID 16513158, 20471814, 21333594, 23896426]; LEP [PMID 10965932, 23896426]; MCOLN1 [PMID 20864526, 23896426]; MIR182 [PMID 22045813, 23896426]; MIR183 [PMID 22045813, 23896426]; MIR96 [PMID 22045813, 23896426]; MT1A [PMID 22995156, 23896426]; MT2A [PMID 20303360, 21328412, 23896426].
PON1 has its state changed by MTHFR [PMID 23896426, 24583748]; NBDY [PMID 23720494, 23896426]; NGB [PMID 19154338, 23896426]; PPCDC [PMID 23720494, 23896426]; PSEN1 [PMID 21239495, 23896426]; SCO1 [PMID 21563821, 23896426]; SCO2 [PMID 21563821, 23345593, 23896426]; SELENBP1 [PMID 23720494, 23896426]; SLC11A2 [PMID 12388109, 19306086, 22562489, 23896426, 28904291]; SLC22A1 [PMID 15169886, 20728021, 24947867]; SLC30A1 [PMID 18615482, 23896426]; SLC30A2 [PMID 17065149, 17126599, 17349999, 19494234, 19496757, 23896426]; SLC30A3 [PMID 17349999, 23896426]; SLC30A5 [PMID 17234632, 23896426]; SLC30A8 [PMID 16984975, 23896426]; SLC31A1 [PMID 23896426, 25594011, 32278528]; SLC31A2 [PMID 23896426, 24522273]; SLC39A1 [PMID 11301334, 12888280, 14525987, 15322118, 17126599, 23896426 and 1 more]; SLC39A14 [PMID 23896426, 28904291]; SLC39A4 [PMID 12801924, 14709598, 15322118, 17126599, 17202136, 23896426]; SLC39A6 [PMID 12839489, 17126599, 18272141, 23896426]; SLC39A8 [PMID 18390834, 22345571, 23896426, 26102734, 34822840]; SLC47A1 [PMID 23896426, 27871888]; SLC47A2 [PMID 23896426, 27871888]; SLC8A1 [PMID 10329968, 23896426].
PON1 has its state changed by SLCO1A2 [PMID 15169886, 20728021, 24947867]; SLCO1B1 [PMID 15169886, 20728021, 24947867]; SLCO1B3 [PMID 15169886, 20728021, 24947867]; SLCO2A1 [PMID 15169886, 20728021, 24947867]; SLCO2B1 [PMID 15169886, 20728021, 24947867]; SLCO5A1 [PMID 15169886, 20728021, 24947867]; SMIM1 [PMID 23720494, 23896426]; TNF [PMID 7532385, 16513158, 19306086, 22345571, 23896426]; TRPM7 [PMID 23896426, 30770447, 32080757]; TRPV5 [PMID 23896426, 23968883]; TRPV6 [PMID 21146870, 23896426, 23968883].
PON1 is affected by (S)-naringenin [PMID 15169886]; 1,2-dilauroyl-sn-glycero-3-phosphocholine(1+) [PMID 12963475]; 1,2-dioleoyl-sn-glycero-3-phospho-(1'-sn-glycerol) [PMID 12871208, 15104111]; 1-naphthyl isothiocyanate [PMID 27344345]; 17beta-estradiol [PMID 20106945]; 2,3,7,8-tetrachlorodibenzodioxine [PMID 16960034, 19692669, 20106945, 22298810, 26159488, 26434531]; 2,4,6-tribromophenol [PMID 31675489]; 2,6-di-tert-butyl-4-methylphenol [PMID 16052486]; 2-hydroxyquinoline [PMID 21382471]; 2-trans,6-trans,10-trans-geranylgeranyl diphosphate [PMID 14500290]; 3-methylcholanthrene [PMID 15169886, 26006071]; 4,4'-sulfonyldiphenol [PMID 30616060]; 4-hydroxynon-2-enal [PMID 15375178]; 7-ketocholesterol [PMID 15169886, 15458977]; Ca ++ [PMID 12871208, 27132127]; Copper [PMID 15104111, 16112460]; FREE Fe [PMID 16052486]; GW 4064 [PMID 16269825]; Iron [PMID 16052486]; L-ascorbic acid [PMID 12871208, 15104111, 15375178, 16052486]; Mercury [PMID 21543280]; N(alpha)-methyl-L-tryptophan [PMID 31054353]; Nandrolone decanoate [PMID 16153628]; Nicotine [PMID 24478552]; O-methyleugenol [PMID 32234424].
PON1 is affected by Pitavastatin [PMID 15690306]; Platinum [PMID 29512227]; Resveratrol [PMID 15458977, 17879943, 18930334, 20228421, 21199573, 24478552]; Rosiglitazone [PMID 25572481]; Selenium [PMID 21543280]; Zinc deficiency; acetylsalicylic acid [PMID 18519978]; aflatoxin B1 [PMID 20106945, 27153756]; albuterol [PMID 31581362]; ampicillin [PMID 16880604, 31581362]; angelica lactone [PMID 31209508]; anthra[1,9-cd]pyrazol-6(2H)-one [PMID 16269825]; arachidonic acid [PMID 15375178]; atorvastatin [PMID 15324535, 15690306, 15969877]; benzo[a]pyrene [PMID 15169886, 20106945, 26001963, 27901495, 32234424]; bosentan [PMID 29761207]; cadmium atom; calcium dichloride [PMID 16052486]; carbamazepine [PMID 28032682]; chenodeoxycholic acid [PMID 16269825]; chlorpyrifos [PMID 26948828]; ciprofloxacin [PMID 16880604, 31581362]; clindamycin phosphate [PMID 16880604]; copper(II) sulfate [PMID 12871208, 15375178, 19549813]; cyclosporin A [PMID 20106945, 27989131].
PON1 is affected by dexamethasone [PMID 26434531]; diclofenac [PMID 29512227]; dioleoyl phosphatidylcholine [PMID 12871208]; dioxygen [PMID 16391483]; dipalmitoyl phosphatidylglycerol [PMID 15104111]; disodium selenite [PMID 18175754]; dorsomorphin [PMID 27188386]; endosulfan [PMID 26159488]; entinostat [PMID 27188386]; erucic acid [PMID 12871208]; ethylene glycol bis(2-aminoethyl)tetraacetic acid [PMID 27132127]; farnesyl pyrophosphate [PMID 14500290, 15690306]; fenofibrate [PMID 16123850]; flavone [PMID 15169886]; fluticasone [PMID 31581362]; gabapentin [PMID 28032682]; hydrogen peroxide [PMID 12871208, 15375178]; hypochlorous acid [PMID 14671042, 15104111]; insecticide [PMID 20056567]; iron(2+) sulfate (anhydrous) [PMID 12871208, 15375178]; isorhamnetin [PMID 20228421]; lead(0) [PMID 16882531]; levetiracetam [PMID 28032682]; linoleic acid [PMID 12871208, 15375178]; lysophosphatidyl-1D-myo-inositol [PMID 15375178].
PON1 is affected by lysophosphatidylglycerol [PMID 15375178]; mefenamic acid [PMID 29512227]; methimazole [PMID 14678291]; methylglyoxal [PMID 15375178]; methylmercury compound [PMID 21543280, 24448003]; mevalonic acid [PMID 14500290, 15690306]; mithramycin [PMID 15690306]; montelukast [PMID 31581362]; moxifloxacin [PMID 31581362]; nickel atom; oleic acid [PMID 12871208, 15104111, 15375178]; organophosphorus compound [PMID 26340881]; orlistat [PMID 11820148, 17134960]; oxime [PMID 25304213]; palladium [PMID 29512227]; palmitoleic acid [PMID 12871208, 15375178]; panobinostat [PMID 26272509, 27188386]; paracetamol [PMID 29067470]; paraoxon [PMID 18519978]; parathion-methyl [PMID 26948828]; perfluorononanoic acid [PMID 32588087]; pesticide [PMID 23747713, 24326413, 32949615]; phenobarbital [PMID 19159669]; phenylmercury acetate [PMID 27188386]; phenytoin [PMID 28032682].
PON1 is affected by pirinixic acid [PMID 19710929]; pitavastatin [PMID 15690306]; poly(ethylene glycol) [PMID 22414384]; primidone [PMID 28032682]; propanal [PMID 26079696]; pyrrolidine [PMID 29512227]; quercetin [PMID 15169886, 19141295, 20228421, 20728021]; reactive oxygen species [PMID 16055108]; rifampicin [PMID 26434531]; salicylates [PMID 18519978]; silicon dioxide [PMID 19679115]; simvastatin [PMID 14500290, 15690306]; sodium arsenite [PMID 17350061, 29301061]; squalene [PMID 14500290]; sulfisomidine [PMID 28665493]; sulfisoxazole [PMID 28665493]; theophylline [PMID 31581362]; tiotropium bromide [PMID 31581362]; trichostatin A [PMID 24935251]; valproic acid [PMID 23179753, 25979313, 27188386, 28001369, 28032682, 29154799 and 1 more]; varenicline [PMID 31581362]; vorinostat [PMID 26272509, 27188386].
PON1 is in a complex with AHR; APOA1; SREBF2.